Slco1a6 (MGI:MGI:1351906)
Organism: Mus musculus
Type: Gene Ontology causal activity model

Annotated activities:
- Slco1a6 acts causally upstream of or within bile acid metabolic process [mutant phenotype: PMID 20644253]
- Slco1a6 acts causally upstream of or within triglyceride homeostasis [mutant phenotype: PMID 20644253]
- Slco1a6 acts causally upstream of or within response to xenobiotic stimulus [mutant phenotype: PMID 20644253]
- Slco1a6 acts causally upstream of or within xenobiotic metabolic process [mutant phenotype: PMID 20644253]
- Slco1a6 acts causally upstream of or within heme metabolic process [mutant phenotype: PMID 20644253]
- Slco1a6 acts causally upstream of or within cholesterol homeostasis [mutant phenotype: PMID 20644253]
- Slco1a6 acts causally upstream of or within multicellular organism growth [mutant phenotype: PMID 20644253]